PSMB2: pathway-derived functional interactions
Reactome functional interaction network. Organism: Homo sapiens.

- PSMB2 acts on [catalysis] AMER1, ANAPC1, ANAPC10, ANAPC11, ANAPC15, ANAPC16, ANAPC2, ANAPC4, ANAPC5, ANAPC7, APC, APOBEC3G, AURKA, AURKB, AXIN1, AXIN2, BIRC2, BIRC3, BTRC, BUB1B, BUB3, CCDC22, CCND1, CCNE1, CCNE2, CD4, CD40, CD40LG, CDC16, CDC20, CDC23, CDC25A, CDC26, CDC27, CDC6, CDK1, CDK2, CDKN1A, CDKN1B, CFTR, CKS1B, COMMD1, COP1, CRY1, CRY2, CSNK1A1, CTNNB1, CUL1, CUL2, CUL3, CUL5, DVL1, DVL2, DVL3, EGLN1, EGLN3, ELOB, ELOC, EPAS1, FBXL7, FBXO5, FZR1, GLI1, GLI2, GLI3, GMNN, GSK3B, GTSE1, HECW1, HIF1A, HIF3A, HIVEP3, HNRNPD, ITCH, KLHL12, LIMD1, LTA, LTB, LTBR, MAD2L1, MAP3K14, MAPK6, NF1, NFE2L2, NFKB1, NFKB2, NFKBIA, NFKBIB, NFKBIE, NOTCH4, NUMB, OAZ1, OAZ2, OAZ3, ODC1, ORC1, PAK2, PER1, PER2, PLK1, PRICKLE1, PTEN, PTTG1, RB1, RBX1, REL, RELA, RELB, RNF146, ROBO3, RPS27A, RUNX2, RUNX3, SHH, SKP1, SKP2, SMURF2, SPOP, SPRED1, SUFU, TNF, TNFRSF11A, TNFRSF12A, TNFRSF13C, TNFRSF1B, TNFSF11, TNFSF12, TNFSF13B, TNFSF14, TNKS, TNKS2, TP53, TP73, TRAF2, TRAF3, UBA52, UBB, UBC, UBE2C, UBE2D1, UBE2E1, UBE2S, UBXN7, VHL, WWP1, ZSWIM8.
- PSMB2 is functionally linked, without direction, to [same complex, shared input] ADRM1, NEDD8, NUB1, POMP, PSMA1, PSMA2, PSMA3, PSMA4, PSMA5, PSMA6, PSMA7, PSMA8, PSMB1, PSMB3, PSMB4, PSMB5, PSMB6, PSMB7, PSMC1, PSMC2, PSMC3, PSMC4, PSMC5, PSMC6, PSMD1, PSMD11, PSMD12, PSMD13, PSMD14, PSMD2, PSMD3, PSMD6, PSMD7, PSMD8, PSME1, PSME2, PSME3, PSME4, PSMF1, PSMG1, PSMG2, RIPPLY2, SEM1, TBX6, UBD, UCHL5, USP14.
- PSMB2 is functionally linked, without direction, to [shared input] PAAF1, PSMD10, PSMD4, PSMD5, PSMG3, PSMG4.